Pathway: protoheme biosynthesis
Organism: Escherichia coli O157:H7 (strain EC4115 / EHEC)

Class: Porphyrin-containing compound metabolism

Sub-pathway: protoheme from protoporphyrin-IX
Step 1 of 1: Ferrochelatase, gene hemH (ECH74115_0568), UniProt B5Z3Y6, EC 4.98.1.1
  heme b + 2 H(+) = protoporphyrin IX + Fe(2+) [RHEA:22584]
  Location: Cytoplasm
  Function: Catalyzes the ferrous insertion into protoporphyrin IX.
  Evidence for the pathway: by sequence model
